Feist2014 - Geobacter metallireducens GS-15 metabolism (BioModels MODEL2204190002): genome-scale metabolic model of Geobacter metallireducens
Publication: PMID 24762737, PMID 24762737
Geobacter species are of great interest for environmental and biotechnology applications as they can carry out direct electron transfer to insoluble metals or other microorganisms and have the ability to assimilate inorganic carbon. Here, we report on the capability and key enabling metabolic machinery of Geobacter metallireducens GS-15 to carry out CO2 fixation and direct electron transfer to iron. An updated metabolic reconstruction was generated, growth screens on targeted conditions of interest were performed, and constraint-based analysis was utilized to characterize and evaluate critical pathways and reactions in G. metallireducens. The novel capability of G. metallireducens to grow autotrophically with formate and Fe(III) was predicted and subsequently validated in vivo. Additionally, the energetic cost of transferring electrons to an external electron acceptor was determined through analysis of growth experiments carried out using three different electron acceptors (Fe(III), nitrate, and fumarate) by systematically isolating and examining different parts of the electron transport chain. The updated reconstruction will serve as a knowledgebase for understanding and engineering Geobacter and similar species.

The model has 1285 reactions, 1109 metabolites and 986 genes. Metabolites by compartment: cytosol 850, periplasm 160, extra-organism 99.

Subsystems (reactions, genes):
- Vitamins and Cofactor Biosynthesis: 149, 132
- Amino Acid Metabolism: 140, 149
- Transport, Inner Membrane: 127, 78
- Cell Envelope Biosynthesis: 119, 48
- Glycerophospholipid Metabolism: 107, 26
- Exchange and demand reactions: 97, 0
- Nucleotide Metabolism: 84, 88
- Central Metabolism: 74, 104
- Transport, Outer Membrane: 65, 2
- Lipopolysaccharide Biosynthesis / Recycling: 60, 38
- Membrane Lipid Metabolism: 48, 38
- Alternate Carbon Metabolism: 42, 39
- Murein Recycling: 38, 19
- Aromatic Compound degradation: 27, 63
- Energy Metabolism: 27, 130
- Murein Biosynthesis: 16, 7
- Other: 14, 17
- Nitrogen Metabolism: 11, 27
- Valine, leucine and isoleucine degradation: 7, 9
- Metal Respiration: 6, 4
- Queuosine biosynthesis: 4, 8
- Anaplerotic Pathway: 4, 7
- Spontaneous Reaction: 4, 0
- Sulfur Metabolism: 4, 6
- Reactions with no subsystem: 3, 3
- Tyrosine, Tryptophan, and Phenylalanine Metabolism: 3, 8
- Folate Metabolism: 2, 4
- Carbohydrate Metabolism: 2, 5
- Transport, Outer Membrane Porin: 1, 2

Biomass reaction Geobacter metallireducens biomass objective function (iAF987) - WT - with 79.20 GAM estimate: 0.000223 10-Formyltetrahydrofolate [cytosol] + 0.000223 2-Demethylmenaquinol 8 [cytosol] + 2.5e-05 [2Fe-2S] iron-sulfur cluster [cytosol] + 0.000248 [4Fe-4S] iron-sulfur cluster [cytosol] + 0.000223 5-Methyltetrahydrofolate [cytosol] + 0.000279 Acetyl-CoA [cytosol] + 0.000223 Adenosylcobalamin [cytosol] + 0.49649 L-Alanine [cytosol] + 0.000223 S-Adenosyl-L-methionine [cytosol] + 0.28589 L-Arginine [cytosol] + 0.23298 L-Asparagine [cytosol] + 0.23298 L-Aspartate [cytosol] + 79.2987 ATP [cytosol] + 0.000116 bis-molybdopterin guanine dinucleotide [cytosol] + 2e-06 Biotin [cytosol] + 0.004954 Calcium [cytosol] + 0.000223 chorismate [cytosol] + 0.004954 Chloride [cytosol] + 0.000168 Coenzyme A [cytosol] + 2.4e-05 Co2+ [cytosol] + 0.075407 CTP [cytosol] + 0.000675 Cu2+ [cytosol] + 0.088513 L-Cysteine [cytosol] + 0.032312 dATP [cytosol] + 0.047392 dCTP [cytosol] + 0.047392 dGTP [cytosol] + 0.032312 dTTP [cytosol] + 0.000223 Flavin adenine dinucleotide oxidized [cytosol] + 0.013822 Fe2+ [cytosol] + 0.254349 L-Glutamine [cytosol] + 0.254349 L-Glutamate [cytosol] + 0.592125 Glycine [cytosol] + 0.185024 Glycogen [cytosol] + 0.121489 GTP [cytosol] + 74.0306 H2O [cytosol] + 0.000223 Heme O [cytosol] + 0.091566 L-Histidine [cytosol] + 0.2808 L-Isoleucine [cytosol] + 0.18579 potassium [cytosol] + 0.43545 L-Leucine [cytosol] + 0.33167 L-Lysine [cytosol] + 3.1e-05 Malonyl-CoA [cytosol] + 0.14854 L-Methionine [cytosol] + 0.008257 magnesium [cytosol] + 0.000223 5,10-Methylenetetrahydrofolate [cytosol] + 0.000658 Mn2+ [cytosol] + 7e-06 Molybdate [cytosol] + 7e-06 molybdopterin guanine dinucleotide [cytosol] + 0.000223 Menaquinol 8 [cytosol] + 0.001787 Nicotinamide adenine dinucleotide [cytosol] + 4.5e-05 Nicotinamide adenine dinucleotide - reduced [cytosol] + 0.000112 Nicotinamide adenine dinucleotide phosphate [cytosol] + 0.000335 Nicotinamide adenine dinucleotide phosphate - reduced [cytosol] + 0.012386 Ammonium [cytosol] + 0.000307 nickel [cytosol] + 0.005125 phosphatidylethanolamine (ditetradecanoyl, n-C14:0) [cytosol] + 0.015467 phosphatidylethanolamine (dihexadecanoyl, n-C16:0) [cytosol] + 0.022649 phosphatidylethanolamine (dihexadec-9enoyl, n-C16:1) [cytosol] + 0.002327 phosphatidylethanolamine (dioctadec-11-enoyl, n-C18:1) [cytosol] + 0.002372 Phosphatidylglycerol (ditetradecanoyl, n-C14:0) [cytosol] + 0.007159 Phosphatidylglycerol (dihexadecanoyl, n-C16:0) [cytosol] + 0.010483 Phosphatidylglycerol (dihexadec-9-enoyl, n-C16:1) [cytosol] + 0.000357 Phosphatidylglycerol (dioctadec-11-enoyl, n-C18:1) [cytosol] + 0.179062 L-Phenylalanine [cytosol] + 0.000223 Protoheme [cytosol] + 0.213653 L-Proline [cytosol] + 0.030683 Putrescine [cytosol] + 0.000223 Pyridoxal 5'-phosphate [cytosol] + 0.000223 Riboflavin [cytosol] + 0.208566 L-Serine [cytosol] + 0.000223 Siroheme [cytosol] + 0.004129 Sulfate [cytosol] + 0.00607 Spermidine [cytosol] + 9.8e-05 Succinyl-CoA [cytosol] + 0.000223 5,6,7,8-Tetrahydrofolate [cytosol] + 0.000223 Thiamine diphosphate [cytosol] + 0.245193 L-Threonine [cytosol] + 0.054939 L-Tryptophan [cytosol] + 0.13328 L-Tyrosine [cytosol] + 5.5e-05 Undecaprenyl diphosphate [cytosol] + 0.081392 UTP [cytosol] + 0.408993 L-Valine [cytosol] + 0.000325 Zinc [cytosol] + 0.013207 4-Amino-4-deoxy-L-arabinose modified core oligosaccharide lipid A (G. metallireducens, variant 1) [extra-organism] + 0.00122 cardiolipin (tetratetradecanoyl, n-C14:0) [periplasm] + 0.003683 cardiolipin (tetrahexadecanoyl, n-C16:0) [periplasm] + 0.005393 cardiolipin (tetrahexadec-9-enoyl, n-C16:1) [periplasm] + 0.000215 cardiolipin (tetraoctadec-11-enoyl, n-C18:1) [periplasm] + 0.001614 two linked disacharide tripeptide murein units (uncrosslinked, middle of chain) [periplasm] + 0.000726 two disacharide linked murein units, tripeptide crosslinked tetrapeptide (A2pm->D-ala) (middle of chain) [periplasm] + 0.006457 two linked disacharide tetrapeptide murein units (uncrosslinked, middle of chain) [periplasm] + 0.006538 two disacharide linked murein units, tetrapeptide corsslinked tetrapeptide (A2pm->D-ala) (middle of chain) [periplasm] + 0.000807 three disacharide linked murein units (tetrapeptide crosslinked tetrapeptide (A2pm->D-ala) & tetrapeptide corsslinked tetrapeptide (A2pm->D-ala)) (middle of chain) [periplasm] + 0.013178 phosphatidylethanolamine (ditetradecanoyl, n-C14:0) [periplasm] + 0.039773 phosphatidylethanolamine (dihexadecanoyl, n-C16:0) [periplasm] + 0.058241 phosphatidylethanolamine (dihexadec-9enoyl, n-C16:1) [periplasm] + 0.000905 phosphatidylethanolamine (dioctadec-11-enoyl, n-C18:1) [periplasm] + 0.002021 Phosphatidylglycerol (ditetradecanoyl, n-C14:0) [periplasm] + 0.006098 Phosphatidylglycerol (dihexadecanoyl, n-C16:0) [periplasm] + 0.00893 Phosphatidylglycerol (dihexadec-9-enoyl, n-C16:1) [periplasm] + 0.000419 Phosphatidylglycerol (dioctadec-11-enoyl, n-C18:1) [periplasm] => 79.2 ADP [cytosol] + 79.2 H+ [cytosol] + 79.1959 Phosphate [cytosol] + 0.536443 Diphosphate [cytosol]

Biomass reaction Geobacter metallireducens biomass objective function (iAF987) - core - with 79.20 GAM estimate: 0.000223 10-Formyltetrahydrofolate [cytosol] + 2.5e-05 [2Fe-2S] iron-sulfur cluster [cytosol] + 0.00025 [4Fe-4S] iron-sulfur cluster [cytosol] + 0.5142 L-Alanine [cytosol] + 0.000223 S-Adenosyl-L-methionine [cytosol] + 0.2961 L-Arginine [cytosol] + 0.2413 L-Asparagine [cytosol] + 0.2413 L-Aspartate [cytosol] + 79.3028 ATP [cytosol] + 2e-06 Biotin [cytosol] + 0.005048 Calcium [cytosol] + 0.005048 Chloride [cytosol] + 0.000168 Coenzyme A [cytosol] + 2.4e-05 Co2+ [cytosol] + 0.0785 CTP [cytosol] + 0.000687 Cu2+ [cytosol] + 0.09168 L-Cysteine [cytosol] + 0.03363 dATP [cytosol] + 0.04933 dCTP [cytosol] + 0.04933 dGTP [cytosol] + 0.03363 dTTP [cytosol] + 0.000223 Flavin adenine dinucleotide oxidized [cytosol] + 0.014083 Fe2+ [cytosol] + 0.2634 L-Glutamine [cytosol] + 0.2634 L-Glutamate [cytosol] + 0.6133 Glycine [cytosol] + 0.1265 GTP [cytosol] + 73.846 H2O [cytosol] + 0.09484 L-Histidine [cytosol] + 0.2908 L-Isoleucine [cytosol] + 0.1893 potassium [cytosol] + 0.451 L-Leucine [cytosol] + 0.3435 L-Lysine [cytosol] + 0.1538 L-Methionine [cytosol] + 0.008413 magnesium [cytosol] + 0.000223 5,10-Methylenetetrahydrofolate [cytosol] + 0.00067 Mn2+ [cytosol] + 7e-06 Molybdate [cytosol] + 7e-06 molybdopterin guanine dinucleotide [cytosol] + 0.000223 Menaquinol 8 [cytosol] + 0.001787 Nicotinamide adenine dinucleotide [cytosol] + 0.000112 Nicotinamide adenine dinucleotide phosphate [cytosol] + 0.01262 Ammonium [cytosol] + 0.000313 nickel [cytosol] + 0.03673 phosphatidylethanolamine (dihexadecanoyl, n-C16:0) [cytosol] + 0.04192 phosphatidylethanolamine (dihexadec-9enoyl, n-C16:1) [cytosol] + 0.1855 L-Phenylalanine [cytosol] + 0.000223 Protoheme [cytosol] + 0.2213 L-Proline [cytosol] + 0.000223 Pyridoxal 5'-phosphate [cytosol] + 0.000223 Riboflavin [cytosol] + 0.216 L-Serine [cytosol] + 0.000223 Siroheme [cytosol] + 0.004206 Sulfate [cytosol] + 0.000223 5,6,7,8-Tetrahydrofolate [cytosol] + 0.000223 Thiamine diphosphate [cytosol] + 0.2539 L-Threonine [cytosol] + 0.0569 L-Tryptophan [cytosol] + 0.138 L-Tyrosine [cytosol] + 5.5e-05 Undecaprenyl diphosphate [cytosol] + 0.08473 UTP [cytosol] + 0.4236 L-Valine [cytosol] + 0.000331 Zinc [cytosol] + 0.02337 KDO(2)-lipid IV(A) [extra-organism] + 0.01638 two disacharide linked murein units, pentapeptide crosslinked tetrapeptide (A2pm->D-ala) (middle of chain) [periplasm] + 0.06821 phosphatidylethanolamine (dihexadecanoyl, n-C16:0) [periplasm] + 0.07785 phosphatidylethanolamine (dihexadec-9enoyl, n-C16:1) [periplasm] => 79.2 ADP [cytosol] + 79.2 H+ [cytosol] + 79.1958 Phosphate [cytosol] + 0.5584 Diphosphate [cytosol]